Organism: Homo sapiens
Source: DisGeNet, disease

Members (21):
1. ANKK1, ATR, CAMK1G, CDC42BPB, CDK15, DCLK3, EPHA10, EPHA8, FGFR1, GRK6, MAK, MYLK4, NRK, PDGFRB, PKN1, RPS6KA4, RPS6KC1, SMG1, TESK2, TRPM7, TTN

Category: Infiltrating duct carcinoma of female breast